8-oxo-GDP (cpd24178) in ModelSEED biochemistry

formula C10H12N5O12P2, charge -3, mass 459.0; SMILES Nc1nc2c([n-]c(=O)n2[C@@H]2O[C@H](COP(=O)([O-])OP(=O)([O-])O)[C@@H](O)[C@H]2O)c(=O)[nH]1; InChIKey OPECCRWOWWDUBR-UMMCILCDSA-K

Synonyms: 8-oxo-guanosine diphosphate

MetaCyc CPD-14101; ChEBI 143554

Formed in:
- H2O + 8-oxo-GTP => Phosphate + H+ + 8-oxo-GDP (rxn54784)
Consumed in:
- H2O + 8-oxo-GDP => Phosphate + 8-oxo-GMP (rxn45648)